Malonyl-CoA biosynthesis in Jannaschia sp. (strain CCS1)

Class: Lipid metabolism

Sub-pathway: malonyl-CoA from acetyl-CoA
Step 1 of 1: Acetyl-coenzyme A carboxylase carboxyl transferase subunit alpha, gene accA (Jann_0473), UniProt Q28V72, EC 2.1.3.15
  N(6)-carboxybiotinyl-L-lysyl-[protein] + acetyl-CoA = N(6)-biotinyl-L-lysyl-[protein] + malonyl-CoA [RHEA:54728]
  Location: Cytoplasm
  Function: Component of the acetyl coenzyme A carboxylase (ACC) complex. First, biotin carboxylase catalyzes the carboxylation of biotin on its carrier protein (BCCP) and then the CO(2) group is transferred by the carboxyltransferase to acetyl-CoA to form malonyl-CoA.
  Evidence for the pathway: by sequence model
Step 1 of 1: Acetyl-coenzyme A carboxylase carboxyl transferase subunit beta, gene accD (Jann_0060), UniProt Q28WD5, EC 2.1.3.15
  N(6)-carboxybiotinyl-L-lysyl-[protein] + acetyl-CoA = N(6)-biotinyl-L-lysyl-[protein] + malonyl-CoA [RHEA:54728]
  Cofactors: Zn(2+)
  Location: Cytoplasm
  Function: Component of the acetyl coenzyme A carboxylase (ACC) complex. Biotin carboxylase (BC) catalyzes the carboxylation of biotin on its carrier protein (BCCP) and then the CO(2) group is transferred by the transcarboxylase to acetyl-CoA to form malonyl-CoA.
  Evidence for the pathway: by sequence model
